MNXR152466: UDP-glucose:flavanone 7-O-beta-D-glucosyltransferase

Reaction: UDP + flavanone 7-O-beta-D-glucoside = UDP-alpha-D-glucose + (2S)-flavanone
Not balanced or not checked.
Compounds:
- UDP (MNXM1102128; chebi:58223), C9H11N2O12P2, charge -3, SMILES O=C1C=CN([C@@H]2O[C@H](COP(=O)([O-])OP(=O)([O-])[O-])[C@@H](O)[C@H]2O)C(=O)N1
- flavanone 7-O-beta-D-glucoside (MNXM6134; chebi:27590), C21H22O8, charge 0, SMILES O=C1CC(C2=CC=CC=C2)OC2=C1C=CC(O[C@@H]1O[C@H](CO)[C@@H](O)[C@H](O)[C@H]1O)=C2
- UDP-alpha-D-glucose (MNXM1364019; chebi:58885), C15H22N2O17P2, charge -2, SMILES O=C1C=CN([C@@H]2O[C@H](COP(=O)([O-])OP(=O)([O-])O[C@H]3O[C@H](CO)[C@@H](O)[C@H](O)[C@H]3O)[C@@H](O)[C@H]2O)C(=O)N1
- (2S)-flavanone (MNXM730001; chebi:15606), C15H12O2, charge 0, SMILES O=C1C[C@@H](C2=CC=CC=C2)OC2=C1C=CC=C2
EC numbers: 2.4.1.185 (flavanone 7-O-beta-glucosyltransferase)

The same reaction in each source database:
- KEGG R07333 (UDP-glucose:flavanone 7-O-beta-D-glucosyltransferase): UDP-glucose + Flavanone <=> UDP + Flavanone 7-O-beta-D-glucoside
- ModelSEED rxn05077 (UDP-glucose:flavanone 7-O-beta-D-glucosyltransferase; R07333): UDP-glucose + Flavanone = UDP + Flavanone 7-O-glucoside
- ModelSEED rxn15671 (UDP-glucose:flavanone 7-O-beta-D-glucosyltransferase; R07333): UDP-glucose + (2S)-Flavanone = UDP + Flavanone 7-O-glucoside
